SAY1, Say1p (Saccharomyces cerevisiae S288c)

Lipid-related gene in the LIPID MAPS Proteome Database (LMP006995). Gene ID 853179. UniProt P53324.

Synonyms: -
Alternate names: Say1p
EC Number: 3.1.1.-
Function: Required for the deacetylation of acetylated sterols. Involved in the resistance to eugenol and pregnenolone toxicity. {ECO:0000269 PubMed:18034159}.
Similarity: Belongs to the 'GDXG' lipolytic enzyme family. {ECO:0000305}.
Subcellular Location: Endoplasmic reticulum membrane {ECO:0000269 PubMed:18034159}; Single-pass type II membrane protein {ECO:0000269 PubMed:18034159}.
GO function: steryl deacetylase activity (IDA)
GO process: response to toxic substance (IMP); sterol deacetylation (IMP); sterol metabolic process (IMP)
GO component: endoplasmic reticulum (IDA); endoplasmic reticulum lumen (IDA); integral component of membrane (IDA); lipid particle (IDA)
Domains: Alpha/Beta hydrolase fold; Steryl acetyl hydrolase